MNXR145355: L amino acid ligase Ala Ile

Reaction: L-alanine (MNXM1105732) + ATP (MNXM3) + L-isoleucine (MNXM728337) = ADP (MNXM40333) + Ala Ile (MNXM729869) + phosphate (MNXM9)
Not balanced or not checked.

The same reaction in each source database:
- BiGG LAAL17 (L amino acid ligase Ala Ile): ADP C10H12N5O10P2 + H+ + Phosphate + Ala Ile C9H18N2O3 = L-Alanine + ATP C10H12N5O13P3 + L-Isoleucine
